EC 3.4.13.20: beta-Ala-His dipeptidase (BRENDA) (part 1 of 2)
Reaction: preferential hydrolysis of the beta-Ala-/-His dipeptide (carnosine), and also anserine, Xaa-/-His dipeptides and other dipeptides including homocarnosine
Class: Hydrolases > Acting on peptide bonds (peptidases) > Dipeptidases
Synonyms: carnosinase, carnosinase-1, CN1, CN2, CNDP dipeptidase 2, CNDP1, CNDP2, cytosolic non-specific dipeptidase 2, DmpA, serum carnosinase, tissue carnosinase
KEGG pathways: Arginine and proline metabolism; Histidine metabolism; beta-Alanine metabolism

Protein:
- Homo sapiens, Mus musculus, Rattus norvegicus [Jackson 1991, Lenney 1983, Schoen 2003, Cacciatore 2005, Zhang 2004, Bauer 2004, Otani 2005, Vistoli 2006, Sauerhoefer 2007, Kurata 2006, Zschocke 2006, Otani 2008, Vistoli 2009, Unno 2008, Min 2008, Araujo 2008, Peters 2010, Bellia 2009, Stvolinsky 2010]
- diabetic patients with the CDDP1 Mannheim variant are less susceptible for nephropathy; Homo sapiens [Janssen 2005]
- enzyme activities in patients with idiopathic epilepsy and motor neurone disease are similar to the control group. Reduced serum carnosinase activity is observed in patients with multiple sclerosis and patients following a cerebrovascular accident; Homo sapiens [Wassif 1994]
- isoform CDNP1; Homo sapiens [Riedl 2007]
- little or no activity in children below 10 months in age thereafter, the average concentration increases gradually to reach the adult range at the age 13-15; Homo sapiens [Lenney 1982]
- patients with Alzheimer's disease and with mixed dementia; Homo sapiens [Balion 2007]
- bapA (Q4R9M3); Pseudomonas sp., Pseudomonas sp. MCI3434 [Komeda 2005]
- Cndp1 (Q8BUG2); Mus musculus [Peters 2017]
- CNDP1 (Q96KN2); Homo sapiens [Teufel 2002, Yeum 2010, Inaba 2010, Zhang 2019, Zhang 2016]
- dmpA (Q59632); Brucella anthropi, Brucella anthropi LMG7991 [Bompard-Gilles 1999, Fanuel 1999a, Fanuel 1999b, Heck 2006, Heck 2007, Bompard-Gilles 2000]

Natural substrates and products:
- enzyme activities in patients with idiopathic epilepsy and motor neurone disease are similar to the control group. Reduced serum carnosinase activity is observed in patients with multiple sclerosis and patients following a cerebrovascular accident; Homo sapiens [Wassif 1994]
- homocarnosinosis: the lack of serum carnosinase is the defect probably responsible for elevated brain and CSF homocarnosine; Homo sapiens [Lenney 1983]
- anserine + H2O -> beta-Ala + Ntau-methyl-L-histidine (splitting in the blood stream); Homo sapiens [Jackson 1991]
- carnosine + H2O -> beta-Ala + His (splitting in the blood stream); Homo sapiens [Jackson 1991]
- homocarnosine + H2O -> ? (splitting of homocarnosine in the brain); Homo sapiens [Jackson 1991]

Substrates and products:
- S-trolox-L-carnosine (STC) and R-trolox-L-carnosine are resistant toward hydrolytic degradation by human carnosinase; Homo sapiens [Stvolinsky 2010]
- cleaves beta- and mixed alpha,beta-peptides and amides, but a short side chain of the N-terminal beta-amino acid residue seems to be a prerequisite, since only peptides carrying N-terminal betahGly and betahAla are hydrolyzed with good efficiencies. Tripeptides carrying two consecutive N-terminal beta-homoamino acids as well as peptides with alpha-amino acids in the N-terminal position do not serve as substrates for DmpA; Brucella anthropi, Brucella anthropi LMG7991 [Heck 2006]
- dipeptide with histidine in the C-terminal position is preferred; Homo sapiens [Jackson 1991]
- in the reverse direction the enzyme catalyzes the oligomerization of beta-amino acids and the synthesis of mixed peptides with N-terminal beta-amino acid residues. As substrates the beta-homoamino acid derivatives beta-Ala-p-nitroanilide, beta-homoAla-p-nitroanilide, (R)-beta-homoAla-p-nitroanilide, beta-homoPhe-p-nitroanilide, (R)-beta-homoPhe-p-nitroanilide, and beta-homoLeu-p-nitroanilide are utilized; Brucella anthropi, Brucella anthropi LMG7991 [Heck 2007]
- no activity on the peptides containing proteinogenic amino acids or their D-counterparts for N-terminal residues. gamma-Aminobutyryl-L-His (L-homocarnosine) is not hydrolyzed; Pseudomonas sp., Pseudomonas sp. MCI3434 [Komeda 2005]
- no hydrolysis of L-Ala-His, Gly-His or N-acetylhistidine; Homo sapiens [Lenney 1982]
- non Xaa-His dipeptides like Ala-Ala, or Ala-Pro, as well as tripeptides containing histidine in central or C-terminal position such as Gly-His-Gly or Gly-Gly-His, are not degraded; Homo sapiens [Teufel 2002]
- the enzyme also shows activity with various dipeptides and tripeptides; Brucella anthropi, Brucella anthropi LMG7991 [Fanuel 1999a]
- (beta-homoAla-beta-homoLys-beta-homoPhe)2 + H2O -> beta-homoAla + beta-homoLys-beta-homoPhe-beta-homoAla-beta-homoLys-beta-homoPhe (DmpA cleaves the N-terminal beta-homoAla, no further hydrolysis is observed within 13 days); Brucella anthropi, Brucella anthropi LMG7991 [Heck 2006]
- 3-(acetylamino)-L-alanyl-L-histidine + H2O -> 3-(acetylamino)-L-alanine + L-histidine (3% of the activity with carnosine); Homo sapiens [Cacciatore 2005]
- 3-amino-L-alanyl-L-histidine + H2O -> 3-amino-L-alanine + L-histidine (30% of the activity with carnosine); Homo sapiens [Cacciatore 2005]
- Ala-Ala + H2O -> Ala + Ala (11% of the activity with carnosine); Homo sapiens [Jackson 1991]
- Ala-His + H2O -> Ala + His (38% of the activity with carnosine); Homo sapiens [Jackson 1991]
- Ala-Leu + H2O -> Ala + Leu (13% of the activity with carnosine); Homo sapiens [Jackson 1991]
- Ala-Tyr + H2O -> Ala + Tyr (8% of the activity with carnosine); Homo sapiens [Jackson 1991]
- anserine + H2O -> beta-Ala + Ntau-methyl-L-histidine; Homo sapiens [Yeum 2010]
- anserine + H2O -> beta-Ala + Ntau-methyl-L-histidine (88% of the activity with carnosine); Homo sapiens [Jackson 1991]
- beta-Ala-4-nitroanilide + H2O -> beta-Ala + 4-nitroaniline; Brucella anthropi, Brucella anthropi LMG7991 [Heck 2006]
- beta-Ala-Ala + H2O -> beta-Ala + Ala (10% of the activity with carnosine); Homo sapiens [Jackson 1991]
- beta-Ala-beta-Ala + H2O -> beta-Ala + beta-Ala (48% of the activity compared to beta-Ala-L-Ala); Pseudomonas sp., Pseudomonas sp. MCI3434 [Komeda 2005]
- beta-Ala-Gly + H2O -> beta-Ala + Gly (76% of the activity compared to beta-Ala-L-Ala); Pseudomonas sp. [Komeda 2005]
- beta-Ala-His + H2O -> beta-Ala + His (i.e. carnosine); Homo sapiens [Cacciatore 2005]
- beta-Ala-Ile-beta-homoTyr + H2O -> beta-Ala + Ile-beta-homoTyr (hydrolysis at 1.3% compared to hydrolysis of carnosine); Brucella anthropi, Brucella anthropi LMG7991 [Heck 2006]
- beta-Ala-L-Ala + H2O -> beta-Ala + L-Ala (preferred substrate); Pseudomonas sp. [Komeda 2005]
- beta-Ala-L-His + H2O -> beta-Ala + L-His; Homo sapiens [Teufel 2002]
- beta-Ala-L-His + H2O -> beta-Ala + L-His (i.e. L-carnosine); Rattus norvegicus, Mus musculus, Homo sapiens [Otani 2008, Min 2008, Araujo 2008]
- beta-Ala-L-His + H2O -> beta-Ala + L-His (i.e. carnosine); Mus musculus [Unno 2008]
- beta-Ala-L-His + H2O -> beta-Ala + L-His (i.e. carnosine, 57% of the activity compared to beta-Ala-L-Ala); Pseudomonas sp., Pseudomonas sp. MCI3434 [Komeda 2005]
- beta-Ala-L-His + H2O -> beta-Ala + L-His (i.e. carnosine, preferred substrate); Brucella anthropi, Brucella anthropi LMG7991 [Heck 2006]
- beta-Ala-L-His + H2O i.e. L-carnosine; products: beta-Ala + L-His; Homo sapiens [Vistoli 2009]
- beta-Ala-L-Leu + H2O -> beta-Ala + L-Leu (49% of the activity compared to beta-Ala-L-Ala); Pseudomonas sp. [Komeda 2005]
- beta-Ala-NH2 + H2O -> beta-Ala + NH3 (58% of the activity compared to beta-Ala-L-Ala); Pseudomonas sp. [Komeda 2005]
- beta-Ala-Phe + H2O -> beta-Ala + Phe (18% of the activity with carnosine); Homo sapiens [Jackson 1991]
- beta-homoAla-4-nitroanilide + H2O -> beta-homoAla + 4-nitroaniline; Brucella anthropi [Heck 2006]
- beta-homoAla-beta-homoLeu + H2O -> beta-homoAla + beta-homoLeu (hydrolysis at 55% compared to hydrolysis of carnosine); Brucella anthropi [Heck 2006]
- beta-homoLeu-Ile-beta-homoTyr + H2O -> beta-homoLeu + Ile-beta-homoTyr (hydrolysis at 0.01% compared to hydrolysis of carnosine); Brucella anthropi [Heck 2006]
- beta-homoPhe-4-nitroanilide + H2O -> beta-homoPhe + 4-nitroaniline; Brucella anthropi [Heck 2006]
- beta-homoSer-Ile-beta-homoTyr + H2O -> beta-homoSer + Ile-beta-homoTyr (hydrolysis at 0.06% compared to hydrolysis of carnosine); Brucella anthropi [Heck 2006]
- beta-homoVal-beta-homoAla-beta-homoLeu + H2O -> beta-homoVal + beta-homoAla-beta-homoLeu (hydrolysis at 0.19% compared to hydrolysis of carnosine); Brucella anthropi [Heck 2006]
- beta-homoVal-Ile-beta-homoTyr + H2O -> beta-homoVal + Ile-beta-homoTyr (hydrolysis at 0.01% compared to hydrolysis of carnosine); Brucella anthropi [Heck 2006]
- beta-homoVal-Ile-Tyr + H2O -> beta-homoVal + Ile-Tyr (hydrolysis at 0.09% compared to hydrolysis of carnosine); Brucella anthropi [Heck 2006]
- carnosine + H2O -> ?; Homo sapiens [Peters 2010, Inaba 2010, Stvolinsky 2010]
- carnosine + H2O -> beta-Ala + His; Mus musculus [Peters 2017]
- carnosine + H2O -> beta-Ala + His (beta-Ala-His); Homo sapiens [Lenney 1982, Jackson 1991]
- D-Ala-4-nitroanilide + H2O -> D-Ala + 4-nitroaniline; Brucella anthropi [Fanuel 1999a]
- D-Ala-4-nitroanilide + H2O -> D-Ala + 4-nitroaniline (16% of the activity compared to beta-Ala-L-Ala. D-Ala-4-nitroanilide is hydrolyzed with 5.8 times high efficiency than L-Ala-4-nitroanilide); Pseudomonas sp., Pseudomonas sp. MCI3434 [Komeda 2005]
- D-Ala-4-nitroanilide + H2O -> D-Ala + 4-nitroaniline (30% of the activity with Gly-p-nitroanilide, partially purified enzyme); Brucella anthropi, Brucella anthropi LMG7991 [Fanuel 1999b]
- D-Ala-NH2 + H2O -> D-Ala + NH3 (0.6% of the activity compared to beta-Ala-L-Ala); Pseudomonas sp. [Komeda 2005]
- does not hydrolyse beta-Ala-D-His, (3S)-3-amino-4-(phenylbutanoyl)-D-histidine, (3S)-3-(aminobutanoyl)-D-histidine, (3S)-3-amino-4-(4-methoxyphenyl)butanoyl-D-histidine, (3S)-3-amino-3-(3,4-methylenedioxyphenyl)propanoyl-D-histidine, 3-amino-2-(S)-(phenylpropanoyl)-D-histidine, (2R,3S)-3-amino-2-hydroxy-4-(phenylbutanoyl)-D-histidine, (3S)-3-amino-3-(phenylpropanoyl)-D-histidine, (3S)-3-amino-4-(4-hydroxyphenyl)butanoyl-D-histidine, and (3S)-3-amino-3-(4-metoxyphenyl)propanoyl-D-histidine; products: (not stated); Homo sapiens [Vistoli 2009]
- Gly-4-nitroanilide + H2O -> Gly + 4-nitroaniline; Brucella anthropi, Brucella anthropi LMG7991 [Fanuel 1999a, Fanuel 1999b]
- Gly-Gly + H2O -> Gly + Gly (7% of the activity with carnosine); Homo sapiens [Jackson 1991]
- Gly-His + H2O -> Gly + His (37% of the activity with carnosine); Homo sapiens [Jackson 1991]
- Gly-His-Gly + H2O -> ? (13% of the activity with carnosine); Homo sapiens [Jackson 1991]
- Gly-His-Lys + H2O -> ? (7% of the activity with carnosine); Homo sapiens [Jackson 1991]
- Gly-L-His + H2O -> Gly + L-His; Homo sapiens [Teufel 2002]
- Gly-Leu + H2O -> Gly + Leu (21% of the activity with carnosine); Homo sapiens [Jackson 1991]
- homocarnosine + H2O -> ?; Homo sapiens [Lenney 1982, Schoen 2003, Teufel 2002]
- homocarnosine + H2O -> ? (11% of the activity with carnosine); Homo sapiens [Jackson 1991]
- L-Ala-4-nitroanilide + H2O -> L-Ala + 4-nitroaniline; Brucella anthropi, Brucella anthropi LMG7991 [Fanuel 1999a]
- L-Ala-4-nitroanilide + H2O -> L-Ala + 4-nitroaniline (3% of the activity compared to beta-Ala-L-Ala. D-Ala-4-nitroanilide is hydrolyzed with 5.8 times high efficiency than L-Ala-4-nitroanilide); Pseudomonas sp., Pseudomonas sp. MCI3434 [Komeda 2005]
- L-Ala-4-nitroanilide + H2O -> L-Ala + 4-nitroaniline (9% of the activity with Gly-p-nitroanilide, partially purified enzyme); Brucella anthropi, Brucella anthropi LMG7991 [Fanuel 1999b]
- L-Ala-L-His + H2O -> L-Ala + L-His; Homo sapiens [Teufel 2002]
- L-Arg-4-nitroanilide + H2O -> L-Arg + 4-nitroaniline; Brucella anthropi, Brucella anthropi LMG7991 [Fanuel 1999a]
- L-carnosine + H2O -> beta-Ala + His; Mus musculus, Homo sapiens [Otani 2005, Yeum 2010]
- L-Lys-4-nitroanilide + H2O -> L-Lys + 4-nitroaniline; Brucella anthropi, Brucella anthropi LMG7991 [Fanuel 1999a]
- L-Phe-4-nitroanilide + H2O -> L-Phe + 4-nitroaniline; Brucella anthropi [Fanuel 1999a]
- Leu-Leu + H2O -> Leu + Leu (8% of the activity with carnosine); Homo sapiens [Jackson 1991]
- N-acetyl-3-(acetylamino)-L-alanyl-L-histidine + H2O -> N-acetyl-3-(acetylamino)-L-alanine + L-histidine (63% of the activity with carnosine); Homo sapiens [Cacciatore 2005]
- N-methylcarnosine + H2O -> N-methyl-beta-Ala + L-His; Homo sapiens [Teufel 2002]
- Phe-Ala + H2O -> Phe + Ala (8% of the activity with carnosine); Homo sapiens [Jackson 1991]
- Ser-His + H2O -> Ser + His (8% of the activity with carnosine); Homo sapiens [Jackson 1991]

Metals and ions:
- Zn2+ is not required for enzymatic activity; Mus musculus [Unno 2008]
- Cd2+ (activates, twice as effective as Mn2+, maximum activity at 0.8-0.9 mM); Homo sapiens [Lenney 1982]
- Cd2+ (increase in kcat value); Homo sapiens [Teufel 2002]
- Mn2+ (activates, less effective than Cd2+); Homo sapiens [Lenney 1982]
- Mn2+ (required); Mus musculus [Otani 2005]
- Mn2+ (the enzymatic activity of carnosinase CN2 requires Mn2+); Mus musculus [Unno 2008]

Activators (+):
- citrate (activates); Homo sapiens [Lenney 1982]
- phosphate (activates); Homo sapiens [Lenney 1982]

Inhibitors (-):
- no inhibition by p-hydroxymercuribenzoate, CH2ClCOONa, phenylmethylsulfonyl fluoride; Homo sapiens [Lenney 1982]
- no inhibition: o-phenanthroline, 8-hydroxyquinoline, ethylenediaminetetraacetic acid, 2,2'-dipyridyl, hydroxylamine, phenylhydrazine, hydrazine, D,L-penicillamine, D-cycloserine, phenylmethanesulfonyl fluoride, leupeptine, pepstatin, LiCl, H2BO3, NaCl, MgSO4, MgCl2, AlCl3, KCl, CaCl2, CrCl3, MnSO4, MnCl2, FeSO4, FeCl3, CoCl2, NiCl2, CuSO4, CuCl2, RbCl, Na2MoO4 (NH4)6Mo7O24, SnCl2, CsCl, BaCl2 and PbCl2; Pseudomonas sp. [Komeda 2005]
- 3-(acetylamino)-L-alanyl-L-histidine (2.3 mM, 50% inhibition of 3-nitrotyrosine formation); Homo sapiens [Cacciatore 2005]
- 3-amino-L-alanyl-L-histidine (3.3 mM, 50% inhibition of 3-nitrotyrosine formation); Homo sapiens [Cacciatore 2005]
- AgNO3 (30°C, 10 min, 1 mM, 95% loss of activity); Pseudomonas sp. [Komeda 2005]
- bestatin; Mus musculus, Homo sapiens [Otani 2005, Teufel 2002, Unno 2008, Min 2008]
- CdCl2 (30°C, 10 min, 1 mM, 90% loss of activity); Pseudomonas sp. [Komeda 2005]
- citrate (citrate ions are shown to bind at only three well-defined sites involving both ion pairs and hydrogen bonds. Molecular dynamics simulations evidence that citrate binding has a remarkable conformational influence on the 3D structure of carnosinase, increasing the binding affinity of carnosine to the catalytic site); Homo sapiens [Vistoli 2006]
- cysteine (lowers dose-dependently recombinant CN1 efficiency); Mus musculus [Peters 2017]
- dithiothreitol (30°C, 10 min, 1 mM, 63% loss of activity); Pseudomonas sp. [Komeda 2005]
- EDTA; Homo sapiens [Zhang 2004]
- HgCl2 (30°C, 10 min, 1 mM, 99% loss of activity); Pseudomonas sp. [Komeda 2005]
- homocarnosine; Homo sapiens [Peters 2010]
- N-acetyl-3-(acetylamino)-L-alanyl-L-histidine (2.5 mM, 50% inhibition of 3-nitrotyrosine formation); Homo sapiens [Cacciatore 2005]
- N-acetylcysteine (lowers dose-dependently recombinant CN1 efficiency); Mus musculus [Peters 2017]
- N-ethylmaleimide (30°C, 10 min, 1 mM, 80% loss of activity); Pseudomonas sp. [Komeda 2005]
- p-chloromercuribenzoate (30°C, 10 min, 1 mM, 95% loss of activity); Pseudomonas sp. [Komeda 2005]
- reduced glutathione (lowers dose-dependently recombinant CN1 efficiency); Mus musculus [Peters 2017]
- ZnCl2 (30°C, 10 min, 1 mM, 98% loss of activity); Pseudomonas sp. [Komeda 2005]
- ZnSO4 (30°C, 10 min, 1 mM, 98% loss of activity); Pseudomonas sp. [Komeda 2005]

Ki:
- 0.000007 mM for bestatin (pH 7.5, 30°C); Homo sapiens [Teufel 2002]
- 0.24 mM for homocarnosine; Homo sapiens [Peters 2010]

KM:
- 0.0039 mM for beta-Ala-4-nitroanilide (pH 8.0, 25°C); Brucella anthropi [Heck 2006]
- 0.019 mM for beta-homoAla-4-nitroanilide (pH 8.0, 25°C); Brucella anthropi [Heck 2006]
- 0.175 mM for carnosine (Vmax: 440 pmol/min/microgram); Homo sapiens [Peters 2010]
- 0.2 mM for homocarnosine (pH 7.5, 30°C); Homo sapiens [Teufel 2002]
- 0.21 mM for carnosine (Vmax: 356 pmol/min/microgram after addition of 0.08 mM homocarnosine); Homo sapiens [Peters 2010]
- 0.36 mM for L-Ala-4-nitroanilide (50 mM potassium phosphate, pH 8.0, 30°C); Brucella anthropi [Fanuel 1999a]
- 0.4 mM for L-Arg-4-nitroanilide (50 mM potassium phosphate, pH 8.0, 30°C); Brucella anthropi [Fanuel 1999a]
- 0.4 mM for L-Lys-4-nitroanilide (50 mM potassium phosphate, pH 8.0, 30°C); Brucella anthropi [Fanuel 1999a]
- 0.52 mM for D-Ala-4-nitroanilide (50 mM potassium phosphate, pH 8.0, 30°C); Brucella anthropi [Fanuel 1999a]
- 0.54 mM for D-Ala-4-nitroanilide (100 mM Tris/HCl, pH 8.0, 30°C); Brucella anthropi [Fanuel 1999a]
- 0.6 mM for L-Ala-4-nitroanilide (100 mM Tris/HCl, pH 8.0, 30°C); Brucella anthropi [Fanuel 1999a]
- 0.7 mM for carnosine (pH 7.0, temperature not specified in the publication, presence of 1 mM glycine); Mus musculus [Peters 2017]
- 0.8 mM for carnosine (pH 7.0, temperature not specified in the publication); Mus musculus [Peters 2017]
- 0.8 mM for carnosine (pH 7.0, temperature not specified in the publication, presence of 1 mM L-glutamate); Mus musculus [Peters 2017]
- 0.9 mM for carnosine (pH 7.0, temperature not specified in the publication, presence of 1 mM glutathione); Mus musculus [Peters 2017]
- 0.9 mM for carnosine (pH 7.0, temperature not specified in the publication, presence of 1 mM reduced glutathione); Mus musculus [Peters 2017]
- 1 mM for carnosine (pH 7.0, temperature not specified in the publication, presence of 1 mM cysteine); Mus musculus [Peters 2017]
- 1.1 mM for beta-homoPhe-4-nitroanilide (pH 8.0, 25°C); Brucella anthropi [Heck 2006]
- 1.1 mM for carnosine (pH 7.0, temperature not specified in the publication, presence of 1 mM N-acetylcysteine); Mus musculus [Peters 2017]
- 1.27 mM for beta-Ala-L-His (pH 7.5, 30°C); Homo sapiens [Teufel 2002]
- 1.9 mM for homocarnosine (presence of CD2+, pH 7.5, 30°C); Homo sapiens [Teufel 2002]
- 11 mM for beta-Ala-L-His (presence of CD2+, pH 7.5, 30°C); Homo sapiens [Teufel 2002]
- 3 mM for Gly-4-nitroanilide (100 mM Tris/HCl or 50 mM potassium phosphate, pH 8.0, 30°C); Brucella anthropi [Fanuel 1999a]

kcat:
- 0.03 s-1 for beta-homoPhe-4-nitroanilide (pH 8.0, 25°C); Brucella anthropi [Heck 2006]
- 0.11 s-1 for L-Lys-4-nitroanilide (50 mM potassium phosphate, pH 8.0, 30°C); Brucella anthropi [Fanuel 1999a]
- 0.14 s-1 for L-Arg-4-nitroanilide (50 mM potassium phosphate, pH 8.0, 30°C); Brucella anthropi [Fanuel 1999a]
- 0.2 s-1 for homocarnosine (pH 7.5, 30°C); Homo sapiens [Teufel 2002]
- 0.5 s-1 for L-Ala-4-nitroanilide (100 mM Tris/HCl, pH 8.0, 30°C); Brucella anthropi [Fanuel 1999a]
- 0.56 s-1 for L-Ala-4-nitroanilide (50 mM potassium phosphate, pH 8.0, 30°C); Brucella anthropi [Fanuel 1999a]
- 10.6 s-1 for beta-Ala-L-His (pH 7.5, 30°C); Homo sapiens [Teufel 2002]
- 138 s-1 for beta-Ala-L-His (presence of CD2+, pH 7.5, 30°C); Homo sapiens [Teufel 2002]
- 18 s-1 for homocarnosine (presence of CD2+, pH 7.5, 30°C); Homo sapiens [Teufel 2002]
- 3.3 s-1 for D-Ala-4-nitroanilide (50 mM potassium phosphate, pH 8.0, 30°C); Brucella anthropi [Fanuel 1999a]
- 30.5 s-1 for beta-Ala-4-nitroanilide (pH 8.0, 25°C); Brucella anthropi [Heck 2006]
- 4 s-1 for D-Ala-4-nitroanilide (100 mM Tris/HCl, pH 8.0, 30°C); Brucella anthropi [Fanuel 1999a]
- 51.4 s-1 for beta-homoAla-4-nitroanilide (pH 8.0, 25°C); Brucella anthropi [Heck 2006]
- 70 s-1 for Gly-4-nitroanilide (100 mM Tris/HCl or 50 mM potassium phosphate, pH 8.0, 30°C); Brucella anthropi [Fanuel 1999a]

kcat/KM:
- 0.017 mM-1 s-1 for L-Phe-4-nitroanilide (50 mM potassium phosphate, pH 8.0, 30°C); Brucella anthropi [Fanuel 1999a]
- 0.027 mM-1 s-1 for beta-homoPhe-4-nitroanilide (pH 8.0, 25°C); Brucella anthropi [Heck 2006]
- 0.275 mM-1 s-1 for L-Lys-4-nitroanilide (50 mM potassium phosphate, pH 8.0, 30°C); Brucella anthropi [Fanuel 1999a]
- 0.35 mM-1 s-1 for L-Arg-4-nitroanilide (50 mM potassium phosphate, pH 8.0, 30°C); Brucella anthropi [Fanuel 1999a]
- 0.8 mM-1 s-1 for L-Ala-4-nitroanilide (100 mM Tris/HCl, pH 8.0, 30°C); Brucella anthropi [Fanuel 1999a]
- 1.55 mM-1 s-1 for L-Ala-4-nitroanilide (50 mM potassium phosphate, pH 8.0, 30°C); Brucella anthropi [Fanuel 1999a]
- 23 mM-1 s-1 for Gly-4-nitroanilide (100 mM Tris/HCl or 0 mM potassium phosphate, pH 8.0, 30°C); Brucella anthropi [Fanuel 1999a]
- 2600 mM-1 s-1 for beta-homoAla-4-nitroanilide (pH 8.0, 25°C); Brucella anthropi [Heck 2006]
- 6.3 mM-1 s-1 for D-Ala-4-nitroanilide (50 mM potassium phosphate, pH 8.0, 30°C); Brucella anthropi [Fanuel 1999a]
- 7.5 mM-1 s-1 for D-Ala-4-nitroanilide (100 mM Tris/HCl, pH 8.0, 30°C); Brucella anthropi [Fanuel 1999a]
- 7800 mM-1 s-1 for beta-Ala-4-nitroanilide (pH 8.0, 25°C); Brucella anthropi [Heck 2006]

Function:
- malfunction (HeLa-CN1 cells have a lower cell survival than do non-transfected cells or HeLa cells transfected with an empty or a mock vector. Viability in HeLa cells measured after H2O2 treatment is significantly higher than the viability of HeLa-CN1 cells after the same oxidant insult, indicating an increased susceptibility to oxidative stress of cells overexpressing carnosinase); Homo sapiens [Bellia 2009]
- metabolism (carnosine and anserine are mainly hydrolyzed by carnosinase, a low but significant amount is excreted in the urine. Carnosine reaches a steady state of very low concentration in serum, while anserine sustains higher concentrations than that of carnosine due to its greater stability vis-a-vis carnosinase after ingesting histidine-dipeptide rich diet); Homo sapiens [Yeum 2010]
- physiological function (CN1 activity is lower in children and increases with age with no differences in protein concentration. CN1 activity is considerably higher in serum than in cerebrospinal fluid); Homo sapiens [Peters 2010]
- physiological function (reduced glutathione, N-acetylcysteine and cysteine lower dose-dependently recombinant CN1 efficiency and normalize increased CN1 activity in renal tissue samples of diabetic mice. Inhibition is allosteric. Only cysteine-102 is influenced by cysteinylation); Mus musculus [Peters 2017]

References:
[Lenney 1982] Lenney, J.F.; George, R.P.; Weiss, A.M.; Kucera, C.M.; Chan, P.W.H.; Rinzler, G.S. Human serum carnosinase: characterization, distinction from cellular carnosinase, and activation by cadmium (1982), Clin. Chim. Acta, 123, 221-231.
[Jackson 1991] Jackson, M.C.; Kucera, C.M.; Lenney, J.F. Purification and properties of human serum carnosinase (1991), Clin. Chim. Acta, 196, 193-206.
[Lenney 1983] Lenney, J.F.; Peppers, S.C.; Kucera, C.M.; Ottar, S. Homocarnosinosis: lack of serum carnosinase is the defect probably responsible for elevated brain and CSF homocarnosine (1983), Clin. Chim. Acta, 132, 157-165.
[Schoen 2003] Schoen, P.; Everts, H.; de Boer, T.; van Oeveren, W. Serum carnosinase activity in plasma and serum: validation of a method and values in cardiopulmonary bypass surgery (2003), Clin. Chem., 49, 1930-1932.
[Wassif 1994] Wassif, W.S.; Sherwood, R.A.; Amir, A.; Idowu, B.; Summers, B.; Leigh, N.; Peters, T.J. Serum carnosinase activities in central nervous system disorders (1994), Clin. Chim. Acta, 225, 57-64.
[Cacciatore 2005] Cacciatore, I.; Cocco, A.; Costa, M.; Fontana, M.; Lucente, G.; Pecci, L.; Pinnen, F. Biochemical properties of new synthetic carnosine analogues containing the residue of 2,3-diaminopropionic acid: the effect of N-acetylation (2005), Amino Acids, 28, 77-83.
[Zhang 2004] Zhang, H.; Chen, J.; Waldherr, C.; Hinni, K.; Waser, B.; Reubi, J.C.; Maecke, H.R. Synthesis and evaluation of bombesin derivatives on the basis of pan-bombesin peptides labeled with indium-111, lutetium-177, and yttrium-90 for targeting bombesin receptor-expressing tumors (2004), Cancer Res., 64, 6707-6715.
[Janssen 2005] Janssen, B.; Hohenadel, D.; Brinkkoetter, P.; Peters, V.; Rind, N.; Fischer, C.; Rychlik, I.; Cerna, M.; Romzova, M.; de Heer, E.; Baelde, H.; Bakker, S.J.; Zirie, M.; Rondeau, E.; Mathieson, P.; Saleem, M.A.; Meyer, J.; Koeppel, H.; Sauerhoefer, S.; Bartram, C.R.; Nawroth, P.; Hammes, H.P.; Yard, B.A.; Zschocke, J.; van der Woude, F.J. Carnosine as a protective factor in diabetic nephropathy: association with a leucine repeat of the carnosinase gene CNDP1 (2005), Diabetes, 54, 2320-2327.
[Bauer 2004] Bauer, K. X-His dipeptidase (2004), Handbook of proteolytic enzymes (Barrett, A. J. , Rawlings, N. D. , Woessner, J. F. , eds. ) Academic Press, 1, 1022-1024.
[Otani 2005] Otani, H.; Okumura, N.; Hashida-Okumura, A.; Nagai, K. Identification and characterization of a mouse dipeptidase that hydrolyzes L-carnosine (2005), J. Biochem., 137, 167-175.
[Vistoli 2006] Vistoli, G.; Pedretti, A.; Cattaneo, M.; Aldini, G.; Testa, B. Homology modeling of human serum carnosinase, a potential medicinal target, and MD simulations of its allosteric activation by citrate (2006), J. Med. Chem., 49, 3269-3277.
[Balion 2007] Balion, C.M.; Benson, C.; Raina, P.S.; Papaioannou, A.; Patterson, C.; Ismaila, A.S. Brain type carnosinase in dementia: a pilot study (2007), BMC Neurol., 7, 38.
[Riedl 2007] Riedl, E.; Koeppel, H.; Brinkkoetter, P.; Sternik, P.; Steinbeisser, H.; Sauerhoefer, S.; Janssen, B.; van der Woude, F.J.; Yard, B.A. A CTG polymorphism in the CNDP1 gene determines the secretion of serum carnosinase in Cos-7 transfected cells (2007), Diabetes, 56, 2410-2413.
[Sauerhoefer 2007] Sauerhoefer, S.; Yuan, G.; Braun, G.S.; Deinzer, M.; Neumaier, M.; Gretz, N.; Floege, J.; Kriz, W.; van der Woude, F.; Moeller, M.J. L-carnosine, a substrate of carnosinase-1, influences glucose metabolism (2007), Diabetes, 56, 2425-2432.
[Teufel 2002] Teufel, M.; Saudek, V.; Ledig, J.P.; Bernhardt, A.; Boularand, S.; Carreau, A.; Cairns, N.J.; Carter, C.; Cowley, D.J.; Duverger, D.; Ganzhorn, A.J.; Guenet, C.; Heintzelmann, B.; Laucher, V.; Sauvage, C.; Smirnova, T. Sequence identification and characterization of human carnosinase and a closely related non-specific dipeptidase (2002), J. Biol. Chem., 278, 6521-31.
[Kurata 2006] Kurata, H.; Fujii, T.; Tsutsui, H.; Katayama, T.; Ohkita, M.; Takaoka, M.; Tsuruoka, N.; Kiso, Y.; Ohno, Y.; Fujisawa, Y.; Shokoji, T.; Nishiyama, A.; Abe, Y.; Matsumura, Y. Renoprotective effects of l-carnosine on ischemia/reperfusion-induced renal injury in rats (2006), J. Pharmacol. Exp. Ther., 319, 640-647.
[Zschocke 2006] Zschocke, J.; Nebel, A.; Wicks, K.; Peters, V.; El Mokhtari, N.E.; Krawczak, M.; van der Woude, F.; Janssen, B.; Schreiber, S. llelic variation in the CNDP1 gene and its lack of association with longevity and coronary heart disease (2006), Mech. Ageing Dev., 127, 817-820.
[Otani 2008] Otani, H.; Okumura, A.; Nagai, K.; Okumura, N. Colocalization of a carnosine-splitting enzyme, tissue carnosinase (CN2)/cytosolic non-specific dipeptidase 2 (CNDP2), with histidine decarboxylase in the tuberomammillary nucleus of the hypothalamus (2008), Neurosci. Lett., 445, 166-169.
[Vistoli 2009] Vistoli, G.; Orioli, M.; Pedretti, A.; Regazzoni, L.; Canevotti, R.; Negrisoli, G.; Carini, M.; Aldini, G. Design, synthesis, and evaluation of carnosine derivatives as selective and efficient sequestering agents of cytotoxic reactive carbonyl species (2009), ChemMedChem, 4, 967-975.
[Unno 2008] Unno, H.; Yamashita, T.; Ujita, S.; Okumura, N.; Otani, H.; Okumura, A.; Nagai, K.; Kusunoki, M. Structural basis for substrate recognition and hydrolysis by mouse carnosinase CN2 (2008), J. Biol. Chem., 283, 27289-27299.
[Min 2008] Min, J.; Senut, M.C.; Rajanikant, K.; Greenberg, E.; Bandagi, R.; Zemke, D.; Mousa, A.; Kassab, M.; Farooq, M.U.; Gupta, R.; Majid, A. Differential neuroprotective effects of carnosine, anserine, and N-acetyl carnosine against permanent focal ischemia (2008), J. Neurosci. Res., 86, 2984-2991.
[Araujo 2008] Araujo, E.C.; Suen, V.M.; Marchini, J.S.; Vannucchi, H. Muscle mass gain observed in patients with short bowel syndrome subjected to resistance training (2008), Nutr. Res., 28, 78-82.
[Bompard-Gilles 1999] Bompard-Gilles, C.; Villeret, V.; Fanuel, L.; Joris, B.; Frère, J.M.; Van Beeumen, J. Crystallization and preliminary X-ray analysis of a new L-aminopeptidase-D-amidase/D-esterase activated by a Gly-Ser peptide bond hydrolysis (1999), Acta Crystallogr. Sect. D, 55, 699-701.
[Peters 2010] Peters, V.; Kebbewar, M.; Jansen, E.W.; Jakobs, C.; Riedl, E.; Koeppel, H.; Frey, D.; Adelmann, K.; Klingbeil, K.; Mack, M.; Hoffmann, G.F.; Janssen, B.; Zschocke, J.; Yard, B.A. Relevance of allosteric conformations and homocarnosine concentration on carnosinase activity (2010), Amino Acids, 38, 1607-1615.
[Yeum 2010] Yeum, K.J.; Orioli, M.; Regazzoni, L.; Carini, M.; Rasmussen, H.; Russell, R.M.; Aldini, G. Profiling histidine dipeptides in plasma and urine after ingesting beef, chicken or chicken broth in humans (2010), Amino Acids, 38, 847-858.
[Bellia 2009] Bellia, F.; Calabrese, V.; Guarino, F.; Cavallaro, M.; Cornelius, C.; De Pinto, V.; Rizzarelli, E. Carnosinase levels in aging brain: redox state induction and cellular stress response (2009), Antioxid. Redox Signal., 11, 2759-2775.
[Inaba 2010] Inaba, C.; Higuchi, S.; Morisaka, H.; Kuroda, K.; Ueda, M. Synthesis of functional dipeptide carnosine from nonprotected amino acids using carnosinase-displaying yeast cells (2010), Appl. Microbiol. Biotechnol., 86, 1895-1902.
[Fanuel 1999a] Fanuel, L.; Goffin, C.; Cheggour, A.; Devreese, B.; Van Driessche, G.; Joris, B.; Van, Beeumen, J.; Frère, J.M. The DmpA aminopeptidase from Ochrobactrum anthropi LMG7991 is the prototype of a new terminal nucleophile hydrolase family (1999), Biochem. J., 341, 147-155.
[Fanuel 1999b] Fanuel, L.; Thamm, I.; Kostanjevecki, V.; Samyn, B.; Joris, B.; Goffin, C.; Brannigan, J.; van Beeumen, J.; Fr่re, J.M. Two new aminopeptidases from Ochrobactrum anthropi active on D-alanyl-p-nitroanilide (1999), Cell. Mol. Life Sci., 55, 812-818.
[Stvolinsky 2010] Stvolinsky, S.L.; Bulygina, E.R.; Fedorova, T.N.; Meguro, K.; Sato, T.; Tyulina, O.V.; Abe, H.; Boldyrev, A.A. Biological activity of novel synthetic derivatives of carnosine (2010), Cell. Mol. Neurobiol., 30, 395-404.
[Heck 2006] Heck, T.; Limbach, M.; Geueke, B.; Zacharias, M.; Gardiner, J.; Kohler, H.P.; Seebach, D. Enzymatic degradation of beta- and mixed alpha,beta-oligopeptides (2006), Chem. Biodivers., 3, 1325-1348.
[Heck 2007] Heck, T.; Kohler, H.P.; Limbach, M.; Fl๖gel, O.; Seebach, D.; Geueke, B. Enzyme-catalyzed formation of beta-peptides: beta-peptidyl aminopeptidases BapA and DmpA acting as beta-peptide-synthesizing enzymes (2007), Chem. Biodivers., 4, 2016-2030.
[Komeda 2005] Komeda, H.; Asano, Y. A DmpA-homologous protein from Pseudomonas sp. is a dipeptidase specific for beta-alanyl dipeptides (2005), FEBS J., 272, 3075-3084.
[Bompard-Gilles 2000] Bompard-Gilles, C.; Villeret, V.; Davies, G.J.; Fanuel, L.; Joris, B.; Fr่re, J.M.; Van Beeumen, J. A new variant of the Ntn hydrolase fold revealed by the crystal structure of L-aminopeptidase D-ala-esterase/amidase from Ochrobactrum anthropi (2000), Structure, 8, 153-162.
[Zhang 2019] Zhang, S.; Albrecht, T.; Rodriguez-Nino, A.; Qiu, J.; Schnuelle, P.; Peters, V.; Schmitt, C.P.; van den Born, J.; Bakker, S.J.L.; Lammert, A.; Kraemer, B.K.; Yard, B.A.; Hauske, S.J. Carnosinase concentration, activity, and CNDP1 genotype in patients with type 2 diabetes with and without nephropathy (2019), Amino Acids, 51, 611-617 .
[Peters 2017] Peters, V.; Schmitt, C.P.; Weigand, T.; Klingbeil, K.; Thiel, C.; van den Berg, A.; Calabrese, V.; Nawroth, P.; Fleming, T.; Forsberg, E.; Wagner, A.H.; Hecker, M.; Vistoli, G. Allosteric inhibition of carnosinase (CN1) by inducing a conformational shift (2017), J. Enzyme Inhib. Med. Chem., 32, 1102-1110 .
[Zhang 2016] Zhang, S.; Lindner, H.; Kabtni, S.; Van Den Born, J.; Bakker, S.; Navis, G.; Kraemer, B.; Yard, B.; Hauske, S. Monoclonal antibody RYSK173 recognizes the dinuclear Zn center of serum carnosinase 1 (CN-1) Possible consequences of Zn binding for CN-1 recognition by RYSK173 (2016), PLoS ONE, 11, e0146831 .